Tropane, piperidine and pyridine alkaloid biosynthesis in Zea mays
Subsystem of Published model iRS1563, a genome-scale metabolic model of Zea mays. It holds 6 reactions and 6 genes.
The model file names no subsystems; reactions are grouped by the subsystem or pathway that their identifiers have in BiGG, VMH, KEGG or MetaCyc, so a group may be only a fragment of its pathway.

1. pseudotropine:NADP+ 3-oxidoreductase
   NADPH + H+ + Tropinone -> NADP+ + Tropine  (cytoplasm)
   Genes: LOC100279194 and LOC103646525

2. acetyl-CoA:tropine O-acetyltransferase
   Acetyl-CoA + Tropine -> CoA + Acetyltropine  (cytoplasm)
   Genes: LOC732816

3. primary-amine oxidase
   Oxygen + N-Methylputrescine -> NH3 + H2O2 + 1-Methylpyrrolinium  (cytoplasm)
   Genes: LOC100216599

4. acetyl-CoA:pseudotropine O-acetyltransferase
   Acetyl-CoA + Pseudotropine -> CoA + Acetylpseudotropine  (cytoplasm)
   Genes: LOC100191987

5. primary-amine oxidase
   H2O + Oxygen + Cadaverine -> NH3 + H2O2 + 5-Aminopentanal  (cytoplasm)
   Genes: LOC100281747

6. rxn04572
   5-Aminopentanal <-> Piperideine  (cytoplasm)

Genes: LOC100279194, LOC103646525, LOC100216599, LOC732816, LOC100191987, LOC100281747